Reaction: NADP+ + dTDP-6-deoxy-L-talose <-> H+ + NADPH + dTDP-4-dehydro-beta-L-rhamnose (SABIO-RK)